Hr (Hr, lysine demethylase and nuclear receptor corepressor)
Mus musculus, TRRUST v2

Content: regulatory links found by sentence-based text mining and checked by hand

Activated targets (1):
- Dlx3 (distal-less homeobox 3): PMID 22442153
